Cytoplasmic tyrosine kinases in the activating signaling pathways utilizing ITAM-containing adapters
Src-family and Syk Kinases in Activating and Inhibitory Pathways in Innate Immune Cells: Signaling Cross Talk. Clifford A. Lowell. Cold Spring Harb Perspect Biol. 2011 Mar;3(3):a002352. PMC3039931, F1

Cytoplasmic tyrosine kinases in the activating signaling pathways utilizing ITAM-containing adapters. Examples of immunoreceptors, hemi-ITAM C-type lectin receptors, and nonimmunoreceptors that utilize ITAM-signaling adapters and the cytoplasmic tyrosine kinases (indicated as shaded molecules) discussed in this article are shown. “Classical immunoreceptors” refers to those signaling molecules that are directly coupled to ITAM adapters FcRγ (group shown on the left) or DAP12 (group shown on the right) through transmembrane charged residues, shown as “+” and “−” in the figure. These immunoreceptors consist of immunoglobulin superfamily-containing proteins (such as the Fc receptors, PIR-A, or the TREMs) or the C-type lectin receptors (Dectin-2, Mincle, or MDL-1). In some cases, receptors may utilize either signaling adapter (see ). Examples of the C-type lectin receptors that have ITAM-like sequences as imbedded domains within their cytoplasmic tails are Dectin-1, CLEC2, and CLEC9A. The sequences with the ITAM domain of these receptors differs in that the membrane distal tyrosine resides in a YxxxL sequence (or YxxxI for mouse), as opposed to the traditional YxxL ITAM sequence found around the proximal tyrosine. As a result, the membrane distal tyrosine is dispensable for signaling, leading to the designation of these receptors as “hemi-ITAM” molecules (). For a more complete list of FcRγ- and DAP12-associated receptors, see , , and . Not shown is the human FcγRIIA receptor, which is unique among the Fc receptors for having an ITAM sequence directly imbedded in its cytoplasmic tail (see ). To the right are shown examples of receptors that link to or co-opt the ITAM pathway, with the best example being the leukocyte integrins (see ). For all of these receptors, it remains unclear how they are coupled to the ITAM adapters; hence this association is indicated as a “∼” within the membrane region. Despite the difference in the coupling of these receptors to the initial activating pathways, the overall signaling events that follow receptor engagement by their respective ligands are quite similar (as an examples, see ; ). The first step involves activation of Src-family kinases (shown as “SFK”), which are anchored in the membrane by their N-terminal acetylation sites. The SFK phosphorylate the ITAM adapters, leading to docking sites for Syk kinase, which then phosphorylates a number of substrates, including signaling scaffolding proteins such as SLP76, LAT, or NTAL, which in turn recruit other molecules (Vav family members) to initiate downstream responses. Syk function is also critical for PI3-kinase activation, which in turn leads to generation of membrane-bound PIP3 lipids that serve as membrane binding sites for the Tec-family kinases. Tec-family members contribute to scaffold protein phosphorylation. Together, these three cytoplasmic kinases contribute to the main downstream pathways of Ca2+signaling, MAPK activation, and NF-κB activation. Syk and Src-family kinases also contribute to activation of the FAK/Pyk2 kinases that feed primarily into the Rho/WASP pathway of actin polymerization, leading to cytoskeletal changes in innate immune cells required for adhesion, migration, and degranulation responses.

Automatic matches of the figure's words to Homo sapiens gene names (unchecked): FEA, SYK, RHO, TEC
